MNXR168263: reaction in the MetaNetX namespace

Reaction: erythrodiol (MNXM104925) + reduced [NADPH--hemoprotein reductase] (MNXM1090405) + O2 (MNXM735438) = oxidized [NADPH--hemoprotein reductase] (MNXM1090406) + oleanolic aldehyde (MNXM741754) + 2 H2O (WATER)
Not balanced or not checked.
Compounds:
- erythrodiol (MNXM104925; chebi:67939), C30H50O2, charge 0, SMILES CC1(C)CC[C@]2(CO)CC[C@]3(C)C(=CC[C@@H]4[C@@]5(C)CC[C@H](O)C(C)(C)[C@@H]5CC[C@]43C)[C@@H]2C1
- reduced [NADPH--hemoprotein reductase] (MNXM1090405; rheaG:11964)
- O2 (MNXM735438; chebi:15379), O2, charge 0, SMILES O=O
- oxidized [NADPH--hemoprotein reductase] (MNXM1090406; rheaG:11965)
- oleanolic aldehyde (MNXM741754; chebi:82827), C30H48O2, charge 0, SMILES CC1(C)CC[C@]2(C=O)CC[C@]3(C)C(=CC[C@@H]4[C@@]5(C)CC[C@H](O)C(C)(C)[C@@H]5CC[C@]43C)[C@@H]2C1
- H2O (WATER; mnx:WATER), H2O, charge 0, SMILES [H]O[H]

The same reaction in each source database:
- Rhea 43076: erythrodiol + reduced [NADPH--hemoprotein reductase] + O2 = oleanolic aldehyde + oxidized [NADPH--hemoprotein reductase] + 2 H2O + H(+)
